Reaction: 5-hydroxymethylfurfural + O2 = 2,5-diformylfuran + H2O2
Mass and charge balanced.
Compounds:
- 5-hydroxymethylfurfural (MNXM10320; chebi:412516), C6H6O3, charge 0, SMILES O=CC1=CC=C(CO)O1
- O2 (MNXM735438; chebi:15379), O2, charge 0, SMILES O=O
- 2,5-diformylfuran (MNXM145722; chebi:83385), C6H4O3, charge 0, SMILES O=CC1=CC=C(C=O)O1
- H2O2 (MNXM732620; chebi:16240), H2O2, charge 0, SMILES [H]OO[H]

The same reaction in each source database:
- KEGG: 5-Hydroxymethyl-2-furaldehyde + Oxygen <=> Furan-2,5-dicarbaldehyde + Hydrogen peroxide
- MetaCyc: 5-hydroxymethylfurfural + dioxygen => furan-2,5-dicarbaldehyde + hydrogen peroxide
- Rhea: 5-hydroxymethylfurfural + O2 = 2,5-diformylfuran + H2O2
- ModelSEED: O2 + HMF = H2O2 + 2,5-diformylfuran

Names: 5-(hydroxymethyl)furfural oxidase
EC numbers: 1.1.3.47 (5-(hydroxymethyl)furfural oxidase)
Source identifiers: KEGG R10853, MetaCyc RXN-13090, Rhea 43504, ModelSEED rxn46524
MetaNetX MNXR114167
